Regulon: yybP-ykoY regulon
Species: Clostridium difficile 630
Database: RegPrecise 3
Regulator family: RF00080
Regulog: yybP-ykoY - Clostridiaceae
Regulator type: RNA regulatory element
Size: 1 genes in 1 operons
Method: comparative genomics reconstruction; positions are relative to the first gene's start codon

Regulated operons:
- atcL. Element: ATAACTACTCGAAGG... at -238 (score 66.9). Genes: atcL (CD2503): Calcium-transporting ATPase (EC 3.6.3.8).
